Relations of Homo sapiens MIR1229 in Comparative Toxicogenomics Database, through Pathway Commons

MIR1229 is affected by 17beta-estradiol [PMID 24877718]; Silver [PMID 24974767]; decabromodiphenyl ether [PMID 34166751].